MNXR204828: reaction in the MetaNetX namespace

Reaction: (Gal)3 (Glc)1 (GlcNAc)1 (LFuc)2 (Cer)1 (MNXM1563973) [side 1] = (Gal)3 (Glc)1 (GlcNAc)1 (LFuc)2 (Cer)1 (MNXM1563973) [side 2]
Mass and charge balanced. Transport between compartments.
Compounds:
- (Gal)3 (Glc)1 (GlcNAc)1 (LFuc)2 (Cer)1 (MNXM1563973; vmhM:fucgalfucgalacglcgalgluside_hs), C63H109N2O36*, charge 0, SMILES [*]C(=O)N[C@@H](CO[C@@H]1O[C@H](CO)[C@@H](O[C@@H]2O[C@H](CO)[C@H](O)[C@H](O[C@@H]3O[C@H](CO)[C@@H](O[C@@H]4O[C@@H](C)[C@@H](O)[C@@H](O)[C@@H]4O)[C@H](O[C@@H]4O[C@H](CO)[C@H](O)[C@H](O[C@H]5O[C@H](CO)[C@H](O)[C@H](O)[C@H]5O)[C@H]4O[C@@H]4O[C@@H](C)[C@@H](O)[C@@H](O)[C@@H]4O)[C@H]3NC(C)=O)[C@H]2O)[C@H](O)[C@H]1O)[C@H](O)/C=C/CCCCCCCCCCCCC

The same reaction in each source database:
- VMH FUCGALFUCGALACGLCGALGLUSIDEte: (Gal)3 (Glc)1 (GlcNAc)1 (LFuc)2 (Cer)1 [extracellular] => (Gal)3 (Glc)1 (GlcNAc)1 (LFuc)2 (Cer)1 [cytosol]
- VMH FUCGALFUCGALACGLCGALGLUSIDEtg: (Gal)3 (Glc)1 (GlcNAc)1 (LFuc)2 (Cer)1 [Golgi] => (Gal)3 (Glc)1 (GlcNAc)1 (LFuc)2 (Cer)1 [cytosol]
- VMH HMR_9643: (Gal)3 (Glc)1 (GlcNAc)1 (LFuc)2 (Cer)1 [cytosol] => (Gal)3 (Glc)1 (GlcNAc)1 (LFuc)2 (Cer)1 [extracellular]
